Progressive External Ophthalmoplegia with Mitochondrial DNA Deletions, Autosomal Dominant, 1
Organism: Homo sapiens
Source: DisGeNet, disease

Members (5):
POLG, POLG2, RRM2B, SLC25A4, TWNK